MNXR194975: glycine hydroxymethyltransferase

Reaction: L-alanine (MNXM1105732) + PvSHMT (MNXM1137322) = Enzyme-ligand complex (MNXM162296)
Not balanced or not checked.
EC numbers: 2.1.2.1 (glycine hydroxymethyltransferase)

The same reaction in each source database:
- SABIO-RK 15543: L-Alanine + PvSHMT = Enzyme-ligand complex
